Ortholog: super conserved receptor expressed in brain 1
KEGG ortholog K04301
Symbol: SREB1, GPR27

## Genes in model organisms
Homo sapiens (human): GPR27
Rattus norvegicus (rat): Gpr27
